Pathway figure: By inhibiting Ras/Raf/ERK and MMP-9, knockdown of EpCAM inhibits breast cancer cell growth and metastasis
Paper: By inhibiting Ras/Raf/ERK and MMP-9, knockdown of EpCAM inhibits breast cancer cell growth and metastasis. Jiujiao Gao, et al. Oncotarget. 2015 Sep 29;6(29):27187-27198. PMC4694982, F9
Text mining of the figure suggests these Homo sapiens genes: EPCAM, FOS, JUN
Text mining of the figure suggests these Mus musculus genes: Epcam, ras, Fos, Jun

Caption: The physiological function of EpCAM is to promote activation of the Ras/Raf/ERK signaling pathway, along with increased MMP-9 expression and activity.
